Papaverine sulfate
KEGG drug D07439
Also called: Papaverine SAD (TN)

Properties:
* Formula: (C20H21NO4)2. H2SO4
* Exact mass: 776.2615
* Mol weight: 776.85

Efficacy:
* Antispasmodic, Smooth muscle relaxant, Vasodilator, Phosphodiesterase inhibitor

Pathways of the targets:
* Calcium signaling pathway (hsa04020)
* cGMP-PKG signaling pathway (hsa04022)
* cAMP signaling pathway (hsa04024)

Classification:
* Anatomical Therapeutic Chemical (ATC) classification > A ALIMENTARY TRACT AND METABOLISM > A03 DRUGS FOR FUNCTIONAL GASTROINTESTINAL DISORDERS > A03A DRUGS FOR FUNCTIONAL GASTROINTESTINAL DISORDERS > A03AD Papaverine and derivatives > A03AD01 Papaverine
* Anatomical Therapeutic Chemical (ATC) classification > G GENITO URINARY SYSTEM AND SEX HORMONES > G04 UROLOGICALS > G04B UROLOGICALS > G04BE Drugs used in erectile dysfunction > G04BE02 Papaverine
* Target-based classification of drugs > Enzymes > Hydrolases (EC3) > Phosphodiesterases > PDE

Comment:
* Papaverine derivative
* ATC code: A03AD01 G04BE02
* Chemical structure group: DG00043
* Product (DG00043): D02218<JP>

Cross-references:
* CAS: 32808-09-6
* PubChem: 96024430
* LigandBox: D07439
